Pathway figure: Abnormal Tryptophan Metabolism in HIV and Mycobacterium tuberculosis Infection
Paper: Abnormal Tryptophan Metabolism in HIV and Mycobacterium tuberculosis Infection. Xiaolei Wang, et al. Front Microbiol. 2021;12:666227. PMC8273495, F2

Caption: Schematic of alternate tryptophan pathways and metabolites and their effects on macrophages, inflammation, and neurofunction. Tryptophan has two major metabolic pathways: (1) indoleamine 2,3-dioxygenase (IDO) pathway, which generates kynurenine-associated immunosuppression, and (2) tryptophan hydroxylase (TPH) pathway in which the tryptophan metabolites are involved in neural function modulation and anti-inflammatory effects. Note that tryptophan metabolism plays an important role in host immunity and neurological disorders in HIV/Mtb infection. BH4 is an essential enzyme cofactor for NOS in NO production, and THP in the conversion of tryptophan to 5-HTP. Importantly, NO strongly inhibits IDO1 activity, and exogenous BH4 may rescue kynurenine-mediated T-cell suppression. GCH1, GTP cyclohydrolase 1; BH4, tetrahydrobiopterin (one of tryptophan hydroxylase); 5-HTP, 5-hydroxytryptophan; 5-MTP, 5-methoxytryptophan; 5-HT, 5-hydroxytryptamine (serotonin); melatonin, N-acetyl-5-hydroxytryptamine; TPH, tryptophan hydroxylase; IDO, indoleamine 2,3-dioxygenase; Kyn, kynurenine; NO, nitric oxide; iNOS, inducible nitric oxide synthase; NAD, nicotinamide adenine dinucleotide; D1MT, 1-methyl-D-tryptophan.
